Organism: Pseudomonas aeruginosa PAO1
Source: PAMDB

Reactions of these enzymes among the pathway's metabolites
1. octanoyl-CoA + acetyl-CoA <= 3-oxodecanoyl-CoA + coenzyme A; enzyme: probable acyl-CoA thiolase (PA1736), probable acyl-CoA thiolase (PA2553), probable acyl-CoA thiolase (PA2940), probable acyl-CoA thiolase (PA3925), probable acyl-CoA thiolase (PA4785), probable acyl-CoA thiolase (PA3589), probable acyl-CoA thiolase (PA3454)

Proteins
probable acyl-CoA thiolase (PA1736); probable acyl-CoA thiolase (PA2553); probable acyl-CoA thiolase (PA2940); probable acyl-CoA thiolase (PA3925); probable acyl-CoA thiolase (PA4785); probable acyl-CoA thiolase (PA3589); probable acyl-CoA thiolase (PA3454)

Metabolites
Hydrogen ion; AMP; ATP; Water; NADH; NAD+; coenzyme A; diphosphate; Carbon dioxide; acetyl-CoA; octanoyl-CoA; Decanoate (N-C10:0); trans-Δ2-decenoyl-CoA; decanoyl-CoA; 3-oxodecanoyl-CoA; (S)-3-hydroxydecanoyl-CoA

Pathway: fatty acid salvage (PWY-7094)